inositol 2-dehydrogenase
Rhea reaction RHEA:16949

Enzyme classification: EC 1.1.1.18, inositol 2-dehydrogenase
Equation: myo-inositol + NAD(+) = scyllo-inosose + NADH + H(+)
Participants:
- myo-inositol: CHEBI:17268; formula C6H12O6, charge 0; SMILES O[C@H]1[C@H](O)[C@@H](O)[C@H](O)[C@@H](O)[C@H]1O
- NAD(+) [NAD(1−)]: CHEBI:57540; formula C21H26N7O14P2, charge -1; SMILES NC(=O)c1ccc[n+]([C@@H]2O[C@H](COP(=O)([O-])OP(=O)([O-])OC[C@H]3O[C@@H](n4cnc5c(N)ncnc54)[C@H](O)[C@@H]3O)[C@@H](O)[C@H]2O)c1
- scyllo-inosose [myo-2-inosose]: CHEBI:17811; formula C6H10O6, charge 0; SMILES O=C1[C@@H](O)[C@H](O)[C@@H](O)[C@H](O)[C@H]1O
- NADH [NADH(2−)]: CHEBI:57945; formula C21H27N7O14P2, charge -2; SMILES NC(=O)C1=CN([C@@H]2O[C@H](COP(=O)([O-])OP(=O)([O-])OC[C@H]3O[C@@H](n4cnc5c(N)ncnc54)[C@H](O)[C@@H]3O)[C@@H](O)[C@H]2O)C=CC1
- H(+) [hydron]: CHEBI:15378; formula H, charge 1; SMILES [H+]
Reaction SMILES (left to right): O[C@H]1[C@H](O)[C@@H](O)[C@H](O)[C@@H](O)[C@H]1O.NC(=O)C1=CC=C[N+]([C@@H]2O[C@H](COP(=O)([O-])OP(=O)([O-])OC[C@H]3O[C@@H](N4C=NC5=C4N=CN=C5N)[C@H](O)[C@@H]3O)[C@@H](O)[C@H]2O)=C1>>O=C1[C@@H](O)[C@H](O)[C@@H](O)[C@H](O)[C@H]1O.NC(=O)C1=CN([C@@H]2O[C@H](COP(=O)([O-])OP(=O)([O-])OC[C@H]3O[C@@H](N4C=NC5=C4N=CN=C5N)[C@H](O)[C@@H]3O)[C@@H](O)[C@H]2O)C=CC1.[H+]
Status: approved, chemically balanced.
Gene Ontology function: GO:0050112 inositol 2-dehydrogenase (NAD+) activity
Cross-references: MetaCyc MYO-INOSITOL-2-DEHYDROGENASE-RXN; KEGG R01183
Specific form of: a secondary alcohol + NAD(+) = a ketone + NADH + H(+) (RHEA:10740)

Enzymes curated in Swiss-Prot (65 proteins, 60 organisms):
- Bacillus subtilis (strain 168): iolG, Inositol 2-dehydrogenase/D-chiro-inositol 3-dehydrogenase (P26935; experimental; PMID:16461681)
- Thermotoga maritima (strain ATCC 43589 / DSM 3109 / JCM 10099 / NBRC 100826 / MSB8): iolG, Myo-inositol 2-dehydrogenase (Q9WYP5; experimental; PMID:23441918)
- Acidiphilium cryptum (strain JF-5): iolG, Inositol 2-dehydrogenase (A5G0Y2; by sequence model)
- Acidothermus cellulolyticus (strain ATCC 43068 / DSM 8971 / 11B): iolG, Inositol 2-dehydrogenase (A0LVX1; by sequence model)
- Agrobacterium fabrum (strain C58 / ATCC 33970) (Agrobacterium tumefaciens (strain C58)): iolG, Inositol 2-dehydrogenase (Q7CV90; by sequence model)
- Arthrobacter sp. (strain FB24): iolG, Inositol 2-dehydrogenase (A0JT53; by sequence model)
- Azotobacter vinelandii (strain DJ / ATCC BAA-1303): iolG, Inositol 2-dehydrogenase (C1DLA8; by sequence model)
- Bacillus licheniformis (strain ATCC 14580 / DSM 13 / JCM 2505 / CCUG 7422 / NBRC 12200 / NCIMB 9375 / NCTC 10341 / NRRL NRS-1264 / Gibson 46): iolG, Inositol 2-dehydrogenase/D-chiro-inositol 3-dehydrogenase (Q65D06; by sequence model)
- Bacillus velezensis (strain DSM 23117 / BGSC 10A6 / LMG 26770 / FZB42) (Bacillus amyloliquefaciens subsp. plantarum): iolG, Inositol 2-dehydrogenase/D-chiro-inositol 3-dehydrogenase (A7ZAH5; by sequence model)
- Beutenbergia cavernae (strain ATCC BAA-8 / DSM 12333 / CCUG 43141 / JCM 11478 / NBRC 16432 / NCIMB 13614 / HKI 0122): iolG, Inositol 2-dehydrogenase (C5BYN4; by sequence model)
- Burkholderia ambifaria (strain ATCC BAA-244 / DSM 16087 / CCUG 44356 / LMG 19182 / AMMD) (Burkholderia cepacia (strain AMMD)): iolG, Inositol 2-dehydrogenase (Q0BG57; by sequence model)
- Burkholderia ambifaria (strain MC40-6): iolG, Inositol 2-dehydrogenase (B1YNW1; by sequence model)
- Burkholderia cenocepacia (strain HI2424): iolG, Inositol 2-dehydrogenase (A0K6Q3; by sequence model)
- Burkholderia lata (strain ATCC 17760 / DSM 23089 / LMG 22485 / NCIMB 9086 / R18194 / 383): iolG, Inositol 2-dehydrogenase (Q39H98; by sequence model)
- Burkholderia multivorans (strain ATCC 17616 / 249): iolG, Inositol 2-dehydrogenase (A9ABZ7; by sequence model)
- Burkholderia orbicola (strain AU 1054): iolG, Inositol 2-dehydrogenase (Q1BX00; by sequence model)
- Burkholderia orbicola (strain MC0-3): iolG, Inositol 2-dehydrogenase (B1K045; by sequence model)
- Burkholderia vietnamiensis (strain G4 / LMG 22486) (Burkholderia cepacia (strain R1808)): iolG, Inositol 2-dehydrogenase (A4JDP6; by sequence model)
- Cereibacter sphaeroides (strain ATCC 17023 / DSM 158 / JCM 6121 / CCUG 31486 / LMG 2827 / NBRC 12203 / NCIMB 8253 / ATH 2.4.1.) (Rhodobacter sphaeroides): iolG, Inositol 2-dehydrogenase (Q3IX44; by sequence model)
- Cereibacter sphaeroides (strain ATCC 17029 / ATH 2.4.9) (Rhodobacter sphaeroides): iolG, Inositol 2-dehydrogenase (A3PRX7; by sequence model)
- Cereibacter sphaeroides (strain KD131 / KCTC 12085) (Rhodobacter sphaeroides): iolG, Inositol 2-dehydrogenase (B9KTD9; by sequence model)
- Corynebacterium glutamicum (strain ATCC 13032 / DSM 20300 / JCM 1318 / BCRC 11384 / CCUG 27702 / LMG 3730 / NBRC 12168 / NCIMB 10025 / NRRL B-2784 / 534): iolG, Inositol 2-dehydrogenase (Q8NTY7; by sequence model)
- Corynebacterium glutamicum (strain R): iolG, Inositol 2-dehydrogenase (A4QAF9; by sequence model)
- Delftia acidovorans (strain DSM 14801 / SPH-1): iolG, Inositol 2-dehydrogenase (A9BZG3; by sequence model)
- Erwinia tasmaniensis (strain DSM 17950 / CFBP 7177 / CIP 109463 / NCPPB 4357 / Et1/99): iolG, Inositol 2-dehydrogenase (B2VJP4; by sequence model)
- Gluconacetobacter diazotrophicus (strain ATCC 49037 / DSM 5601 / CCUG 37298 / CIP 103539 / LMG 7603 / PAl5): iolG, Inositol 2-dehydrogenase (A9H5B7; by sequence model)
- Halalkalibacterium halodurans (strain ATCC BAA-125 / DSM 18197 / FERM 7344 / JCM 9153 / C-125) (Bacillus halodurans): iolG, Inositol 2-dehydrogenase/D-chiro-inositol 3-dehydrogenase (Q9KAH1; by sequence model)
- Kineococcus radiotolerans (strain ATCC BAA-149 / DSM 14245 / SRS30216): iolG, Inositol 2-dehydrogenase (A6WFC5; by sequence model)
- Klebsiella pneumoniae subsp. pneumoniae (strain ATCC 700721 / MGH 78578): iolG, Inositol 2-dehydrogenase (A6THJ2; by sequence model)
- Klebsiella variicola (strain 342) (Klebsiella pneumoniae): iolG, Inositol 2-dehydrogenase (B5Y2S5; by sequence model)
- Lacticaseibacillus casei (Lactobacillus casei): iolG, Inositol 2-dehydrogenase/D-chiro-inositol 3-dehydrogenase (A5YBJ7; by sequence model)
- Lactiplantibacillus plantarum (strain ATCC BAA-793 / NCIMB 8826 / WCFS1) (Lactobacillus plantarum): iolG, Inositol 2-dehydrogenase/D-chiro-inositol 3-dehydrogenase (Q88S38; by sequence model)
- Leifsonia xyli subsp. xyli (strain CTCB07): iolG, Inositol 2-dehydrogenase (Q6AC27; by sequence model)
- Mycolicibacterium gilvum (strain PYR-GCK) (Mycobacterium gilvum (strain PYR-GCK)): iolG, Inositol 2-dehydrogenase (A4T2N4; by sequence model)
- Mycolicibacterium smegmatis (strain ATCC 700084 / mc(2)155) (Mycobacterium smegmatis): iolG, Inositol 2-dehydrogenase (A0R191; by sequence model)
- Mycolicibacterium vanbaalenii (strain DSM 7251 / JCM 13017 / BCRC 16820 / KCTC 9966 / NRRL B-24157 / PYR-1) (Mycobacterium vanbaalenii): iolG1, Inositol 2-dehydrogenase 1 (A1T235; by sequence model); iolG2, Inositol 2-dehydrogenase 2 (A1TC97; by sequence model)
- Paenarthrobacter aurescens (strain TC1): iolG1, Inositol 2-dehydrogenase 1 (A1R665; by sequence model); iolG2, Inositol 2-dehydrogenase 2 (A1R674; by sequence model)
- Paracoccus denitrificans (strain Pd 1222): iolG, Inositol 2-dehydrogenase (A1B2N1; by sequence model)
- Pseudarthrobacter chlorophenolicus (strain ATCC 700700 / DSM 12829 / CIP 107037 / JCM 12360 / KCTC 9906 / NCIMB 13794 / A6) (Arthrobacter chlorophenolicus): iolG, Inositol 2-dehydrogenase (B8HDD2; by sequence model)
- Pseudomonas fluorescens (strain ATCC BAA-477 / NRRL B-23932 / Pf-5): iolG, Inositol 2-dehydrogenase (Q4KDI5; by sequence model)
- Pseudomonas fluorescens (strain SBW25): iolG, Inositol 2-dehydrogenase (C3K9I8; by sequence model)
- Pseudomonas savastanoi pv. phaseolicola (strain 1448A / Race 6) (Pseudomonas syringae pv. phaseolicola (strain 1448A / Race 6)): iolG, Inositol 2-dehydrogenase (Q48GY3; by sequence model)
- Pseudomonas syringae pv. syringae (strain B728a): iolG, Inositol 2-dehydrogenase (Q4ZRC2; by sequence model)
- Pseudomonas syringae pv. tomato (strain ATCC BAA-871 / DC3000): iolG, Inositol 2-dehydrogenase (Q87ZD5; by sequence model)
- Ralstonia nicotianae (strain ATCC BAA-1114 / GMI1000) (Ralstonia solanacearum): iolG, Inositol 2-dehydrogenase (Q8XZZ9; by sequence model)
- Renibacterium salmoninarum (strain ATCC 33209 / DSM 20767 / JCM 11484 / NBRC 15589 / NCIMB 2235): iolG, Inositol 2-dehydrogenase (A9WKW2; by sequence model)
- Rhizobium meliloti (strain 1021) (Ensifer meliloti) (Sinorhizobium meliloti): idhA, Inositol 2-dehydrogenase (O68965)
- Rhodococcus erythropolis (strain PR4 / NBRC 100887): iolG, Inositol 2-dehydrogenase (C0ZWI9; by sequence model)
- Rhodococcus jostii (strain RHA1): iolG, Inositol 2-dehydrogenase (Q0SH07; by sequence model)
- Rubrobacter xylanophilus (strain DSM 9941 / JCM 11954 / NBRC 16129 / PRD-1): iolG, Inositol 2-dehydrogenase (Q1AV95; by sequence model)
- Saccharopolyspora erythraea (strain ATCC 11635 / DSM 40517 / JCM 4748 / NBRC 13426 / NCIMB 8594 / NRRL 2338): iolG1, Inositol 2-dehydrogenase 1 (A4FDY3; by sequence model); iolG2, Inositol 2-dehydrogenase 2 (A4FID1; by sequence model); iolG3, Inositol 2-dehydrogenase 3 (A4FIQ1; by sequence model); iolG4, Inositol 2-dehydrogenase 4 (A4FK61; by sequence model)
- Salmonella agona (strain SL483): iolG, Inositol 2-dehydrogenase (B5F3F4; by sequence model)
- Salmonella paratyphi B (strain ATCC BAA-1250 / SPB7): iolG, Inositol 2-dehydrogenase (A9N564; by sequence model)
- Salmonella typhimurium (strain LT2 / SGSC1412 / ATCC 700720): iolG, Inositol 2-dehydrogenase (Q8ZK57; by sequence model)
- Serratia proteamaculans (strain 568): iolG, Inositol 2-dehydrogenase (A8GKW1; by sequence model)
- Shouchella clausii (strain KSM-K16) (Alkalihalobacillus clausii): iolG, Inositol 2-dehydrogenase/D-chiro-inositol 3-dehydrogenase (Q5WKY6; by sequence model)
- Sinorhizobium fredii (strain NBRC 101917 / NGR234): iolG, Inositol 2-dehydrogenase (C3MH72; by sequence model)
- Streptomyces avermitilis (strain ATCC 31267 / DSM 46492 / JCM 5070 / NBRC 14893 / NCIMB 12804 / NRRL 8165 / MA-4680): iolG, Inositol 2-dehydrogenase (Q82NQ8; by sequence model)
- Streptomyces coelicolor (strain ATCC BAA-471 / A3(2) / M145): iolG, Inositol 2-dehydrogenase (Q9X7U5; by sequence model)
- Yersinia enterocolitica serotype O:8 / biotype 1B (strain NCTC 13174 / 8081): iolG, Inositol 2-dehydrogenase (A1JSK7; by sequence model)

Literature: PMID:20809899, PMID:17539607, PMID:20133360, PMID:18259059
